Glycerophospholipid metabolism in Acinetobacter baumannii AB5075
Subsystem of Curated model of A. baumannii AB5075 (BioModels MODEL2406250009), a genome-scale metabolic model of Acinetobacter baumannii AB5075. It holds 4 reactions and 6 genes.
The model assigns no subsystems; reactions are grouped by the KEGG pathway of their KEGG reaction, so a group may be only a fragment of its pathway.

- Sn-Glycero-3-phosphoethanolamine + H2O -> Ethanolamine + Glycerol 3-phosphate + H+ in the cytosol. Glycerophosphodiester phosphodiesterase (Glycerophosphoethanolamine) (EC 3.1.4.46, 3.1.4.2), encoded by ABUW_0613 or ABUW_0921. Rhea 29319, 29320; KEGG R01470; MetaNetX MNXR100411.
- Ethanolamine -> Acetaldehyde + Ammonium in the cytosol. Ethanolamine ammonia-lyase (EC 4.3.1.7), encoded by ABUW_1619 or ABUW_1618 or (ABUW_1618 and ABUW_1619). Rhea 15313, 15314; KEGG R00749; MetaNetX MNXR97968.
- Flavin adenine dinucleotide oxidized + Glycerol 3-phosphate -> Dihydroxyacetone phosphate + Flavin adenine dinucleotide reduced in the cytosol. Glycerol-3-phosphate dehydrogenase (FAD) (EC 1.1.99.5, 1.1.5.3), encoded by ABUW_0912. Rhea 31283, 31284; KEGG R00848; MetaNetX MNXR99875.
- Glycerol 3-phosphate + Nicotinamide adenine dinucleotide phosphate <-> Dihydroxyacetone phosphate + H+ + Nicotinamide adenine dinucleotide phosphate - reduced in the cytosol. Glycerol-3-phosphate dehydrogenase (NADP) (EC 1.1.1.94), encoded by ABUW_1381. Rhea 11096, 11097; KEGG R00844; MetaNetX MNXR99877.